Rabl2 (MGI:MGI:1915958)
Organism: Mus musculus
Type: Gene Ontology causal activity model

Annotated activities:
- Rabl2 has GTP binding [PMID 23055941]
- Rabl2 acts causally upstream of or within flagellated sperm motility [PMID 23055941]
- Rabl2 acts causally upstream of or within single fertilization [PMID 23055941]
- Rabl2 acts causally upstream of or within cilium assembly (occurs in spermatid; occurs in testis) [PMID 23055941]
- Rabl2 has protein binding; input Mapre1; occurs in testis [PMID 23055941]
- Rabl2 has protein binding; input Hk1; occurs in testis [PMID 23055941]
- Rabl2 has protein binding; input Ldhc; occurs in testis [PMID 23055941]
- Rabl2 has protein binding; input Hspa4l; occurs in testis [PMID 23055941]
- Rabl2 has protein binding; input Ift81; occurs in spermatid; occurs in testis [PMID 23055941]
- Rabl2 has protein binding; input Atp6v1e1; occurs in testis [PMID 23055941]
- Rabl2 has protein binding; input Ift172; occurs in spermatid; occurs in testis [PMID 23055941]
- Rabl2 has protein binding; input Ift27; occurs in spermatid; occurs in testis [PMID 23055941]
Other statements:
- Rabl2 (located in sperm midpiece) [PMID 23055941]
- Rabl2 (part of intraciliary transport particle B (part of spermatid)) [PMID 23055941]